Left side:
- dodecanoyl-CoA [lauroyl-CoA(4−)]: CHEBI:57375; formula C33H54N7O17P3S, charge -4; SMILES CCCCCCCCCCCC(=O)SCCNC(=O)CCNC(=O)[C@H](O)C(C)(C)COP(=O)([O-])OP(=O)([O-])OC[C@H]1O[C@@H](n2cnc3c(N)ncnc32)[C@H](O)[C@@H]1OP(=O)([O-])[O-]
- O2 [dioxygen]: CHEBI:15379; formula O2, charge 0; SMILES O=O
Right side:
- (2E)-dodecenoyl-CoA [trans-dodec-2-enoyl-CoA(4−)]: CHEBI:57330; formula C33H52N7O17P3S, charge -4; SMILES CCCCCCCCC/C=C/C(=O)SCCNC(=O)CCNC(=O)[C@H](O)C(C)(C)COP(=O)([O-])OP(=O)([O-])OC[C@H]1O[C@@H](n2cnc3c(N)ncnc32)[C@H](O)[C@@H]1OP(=O)([O-])[O-]
- H2O2 [hydrogen peroxide]: CHEBI:16240; formula H2O2, charge 0; SMILES OO
Reaction SMILES (left to right): CCCCCCCCCCCC(=O)SCCNC(=O)CCNC(=O)[C@H](O)C(C)(C)COP(=O)([O-])OP(=O)([O-])OC[C@H]1O[C@@H](N2C=NC3=C2N=CN=C3N)[C@H](O)[C@@H]1OP(=O)([O-])[O-].O=O>>CCCCCCCCC/C=C/C(=O)SCCNC(=O)CCNC(=O)[C@H](O)C(C)(C)COP(=O)([O-])OP(=O)([O-])OC[C@H]1O[C@@H](N2C=NC3=C2N=CN=C3N)[C@H](O)[C@@H]1OP(=O)([O-])[O-].[H]OO[H]
Status: approved, chemically balanced.

Enzymes curated in Swiss-Prot (8 proteins, 8 organisms):
- Caenorhabditis elegans: acox-1.1, Acyl-coenzyme A oxidase acox-1.1 (O62140; experimental; PMID:27551084, PMID:29537254, PMID:29863473)
- Homo sapiens (Human): ACOX1, Peroxisomal acyl-coenzyme A oxidase 1 (Q15067; physiological direction left-to-right; experimental; PMID:17458872, PMID:17603022)
- Rattus norvegicus (Rat): Acox1, Peroxisomal acyl-coenzyme A oxidase 1 (P07872; physiological direction left-to-right; experimental; PMID:7503725)
- Bos taurus (Bovine): ACOX1, Peroxisomal acyl-coenzyme A oxidase 1 (Q3SZP5; physiological direction left-to-right; by similarity)
- Cavia porcellus (Guinea pig): ACOX1, Peroxisomal acyl-coenzyme A oxidase 1 (Q9Z1N0; physiological direction left-to-right; by similarity)
- Mus musculus (Mouse): Acox1, Peroxisomal acyl-coenzyme A oxidase 1 (Q9R0H0; physiological direction left-to-right; by similarity)
- Phascolarctos cinereus (Koala): ACOX1, Peroxisomal acyl-coenzyme A oxidase 1 (Q8HYL8; physiological direction left-to-right; by similarity)
- Pongo abelii (Sumatran orangutan) (Pongo pygmaeus abelii): ACOX1, Peroxisomal acyl-coenzyme A oxidase 1 (Q5RC19; physiological direction left-to-right; by similarity)

Literature: PMID:27551084, PMID:29863473, PMID:17603022

These participants make up RHEA:40171: dodecanoyl-CoA + O2 = (2E)-dodecenoyl-CoA + H2O2
Gene Ontology function: GO:0120523 medium-chain fatty acyl-CoA oxidase activity
Specific form of: a medium-chain 2,3-saturated fatty acyl-CoA + O2 = a medium-chain (2E)-enoyl-CoA + H2O2 (RHEA:78855)
